Organism: Homo sapiens

Regulation collected from pathway and interaction resources:
1. Signalling regulators without a cited paper, each inhibits [this gene product]: CARD16, CASP12, COP1 [KEGG]
2. Signalling regulators without a cited paper, each activates [this gene product]: CASP1, CASP8, PYCARD [KEGG]; E2F1, TFDP1, TFDP2 [Wang]
3. AR (Androgen receptor) regulates transcription of [this gene product] [HTRIdb; PMID 20610535]
4. Small molecules without a cited paper, each acts on [this gene product]: 60838 [CancerDrugsDB]

Intercellular roles and location: intracellular, transmembrane

Target: CES2
Identifier: O00748
Protein name: Cocaine esterase